Ligand: dual VEGFR/PARP inhibitor 14b
Type: synthetic organic

Targets:
- kinase insert domain receptor [KDR] (inhibitor, inhibition; pIC50 6.7; human; PMID 37616488)
- poly(ADP-ribose) polymerase 1 [PARP1] (inhibitor, inhibition; pIC50 7.2; human; PMID 37616488)